ModelSEED biochemistry: compounds

zolarsartan-1-N-beta-D-glucuronide (cpd38878): formula C30H26BrClN6O9, charge -2; SMILES CCCCc1nc(Cl)c(C(=O)[O-])n1Cc1ccc2oc(-c3ccccc3-c3nnnn3[C@@H]3O[C@H](C(=O)[O-])[C@@H](O)[C@H](O)[C@H]3O)c(Br)c2c1; InChIKey VCBGYNSJUOISSF-WXCVBFKSSA-L; ChEBI 149527; reaction: UDPglucuronate + zolasartan <=> UDP + H+ + zolarsartan-1-N-beta-D-glucuronide (rxn55524)
zolarsartan-2-N-beta-D-glucuronide (cpd38879): formula C30H26BrClN6O9, charge -2; SMILES CCCCc1nc(Cl)c(C(=O)[O-])n1Cc1ccc2oc(-c3ccccc3-c3nnn([C@@H]4O[C@H](C(=O)[O-])[C@@H](O)[C@H](O)[C@H]4O)n3)c(Br)c2c1; InChIKey BVTXDDRVQANRRF-WXCVBFKSSA-L; ChEBI 149528; reaction: UDPglucuronate + zolasartan <=> UDP + H+ + zolarsartan-2-N-beta-D-glucuronide (rxn55525)
flavokermesate 7-C-beta-D-glucoside (cpd38883): formula C22H18O12, charge -2; SMILES Cc1c(C(=O)[O-])c(O)cc2c1C(=O)c1c(cc([O-])c([C@@H]3O[C@H](CO)[C@@H](O)[C@H](O)[C@H]3O)c1O)C2=O; InChIKey JJQLPVPDBCOEKG-ZZYYVCGHSA-L; synonyms flavokermesate-7-C-glucoside; laccaic acid D-7-C-glucoside; MetaCyc CPD-23442; ChEBI 149533; reaction: UDP-glucose + flavokermesate => UDP + 2 H+ + flavokermesate 7-C-beta-D-glucoside (rxn55527)
1-O-(1Z-alkenyl)-2-(9Z,12Z-octadecadienoyl)-sn-glycero-3-phosphoethanolamine (cpd38884): formula C25H45NO7PR, charge 0; SMILES */C=C\OC[C@H](COP(=O)([O-])OCC[NH3+])OC(=O)CCCCCCC/C=C\C/C=C\CCCCC; ChEBI 149549; reaction: 1-Alkenylglycerophosphoethanolamine + 1-16:0-2-18:2-phosphatidylcholine <=> 1-Palmitoylglycerophosphocholine + 1-O-(1Z-alkenyl)-2-(9Z,12Z-octadecadienoyl)-sn-glycero-3-phosphoethanolamine (rxn55534)
(2R,9Z,12Z)-2-hydroperoxyoctadecadienoate (cpd38889): formula C18H31O4, charge -1; SMILES CCCCC/C=C\C/C=C\CCCCCC[C@@H](OO)C(=O)[O-]; InChIKey ZBNXJJKFWACAPS-SVCKQPKZSA-M; ChEBI 149618; reaction: O2 + Linoleate => (2R,9Z,12Z)-2-hydroperoxyoctadecadienoate (rxn55548)
(2R)-2-hydroperoxyoctadecanoate (cpd38890): formula C18H35O4, charge -1; SMILES CCCCCCCCCCCCCCCC[C@@H](OO)C(=O)[O-]; InChIKey WWJRXRMKUGIUFF-QGZVFWFLSA-M; ChEBI 149622; reaction: O2 + ocdca => (2R)-2-hydroperoxyoctadecanoate (rxn55549)
(2R,9Z)-2-hydroperoxyoctadecenoate (cpd38891): formula C18H33O4, charge -1; SMILES CCCCCCCC/C=C\CCCCCC[C@@H](OO)C(=O)[O-]; InChIKey ZWELXPYFRPTEGE-DOOKAGJSSA-M; ChEBI 149623; reaction: O2 + Oleate => (2R,9Z)-2-hydroperoxyoctadecenoate (rxn55550)
(4S)-3(1),4-dihydroxy-L-isoleucine (cpd38894): formula C6H13NO4, charge 0; SMILES C[C@H](O)[C@H](CO)[C@H]([NH3+])C(=O)[O-]; InChIKey UBLKCZXWFBWGNA-YUPRTTJUSA-N; synonyms (4S)-31,4-dihydroxy-L-isoleucine; MetaCyc CPD-22983; ChEBI 149628; reaction: O2 + 2-Oxoglutarate + 3(1)-hydroxy-L-isoleucine => CO2 + Succinate + (4S)-3(1),4-dihydroxy-L-isoleucine (rxn55552)
phenguignardate (cpd38895): formula C18H13O5, charge -1; SMILES O=C1O[C@@](Cc2ccccc2)(C(=O)[O-])O/C1=C\c1ccccc1; InChIKey OLOMGTHWMBYIQH-RXBGNRNISA-M; synonyms (+)-phenguignardate; (2S,4Z)-2-benzyl-4-benzylidene-5-oxo-1,3-dioxolane-2-carboxylate; phenguignardic acid(1-); ChEBI 149629; reaction: H2O + phenguignardate => H+ + 2 Phenylpyruvate (rxn55559)
(2S)-2-(4-hydoxybenzyl)-3-(4-hydroxyphenyl)-2-furonol carboxylate (cpd38896): formula C18H13O7, charge -1; SMILES O=C1O[C@](Cc2ccc(O)cc2)(C(=O)[O-])C(c2ccc(O)cc2)=C1O; InChIKey DVKOSMUSPQXJAK-SFHVURJKSA-M; synonyms butyrolactone IIa; ChEBI 149630; reaction: H+ + 2 p-hydroxyphenylpyruvate => H2O + (2S)-2-(4-hydoxybenzyl)-3-(4-hydroxyphenyl)-2-furonol carboxylate (rxn55558)
N-hexanoyl-sphinga-4E,14Z-dienine (cpd38897): formula C24H45NO3, charge 0; SMILES CCC/C=C\CCCCCCCC/C=C/[C@@H](O)[C@H](CO)NC(=O)CCCCC; InChIKey FFYMXZBIZOWVCN-RPRXMZGESA-N; synonyms Cer(d18:2(4E,14Z)/6:0); ChEBI 149631; reaction: O2 + 2 H+ + N-(hexanoyl)sphing-4-enine + 2 Fe(II)-[cytochrome b5] <=> 2 H2O + N-hexanoyl-sphinga-4E,14Z-dienine + 2 Fe(III)-[cytochrome b5] (rxn55567)
N-hexadecanoyl-sphinga-4E,14Z-dienine (cpd38899): formula C34H65NO3, charge 0; SMILES CCC/C=C\CCCCCCCC/C=C/[C@@H](O)[C@H](CO)NC(=O)CCCCCCCCCCCCCCC; InChIKey XXWRZIYYFPIQHE-XPAOSYCESA-N; synonyms Cer(d18:2(4E,14Z)/16:0); N-palmitoyl-sphinga-4E,14Z-diene; ChEBI 149633; reaction: Palmitoyl-CoA + sphinga-4E,14Z-dienine <=> CoA + H+ + N-hexadecanoyl-sphinga-4E,14Z-dienine (rxn55555)
atromentin (cpd38900): formula C18H11O6, charge -1; SMILES O=C1C(O)=C(c2ccc(O)cc2)C(=O)C([O-])=C1c1ccc(O)cc1; InChIKey FKQQKMGWCJGUCS-UHFFFAOYSA-M; synonyms 1(4),2(5),3(4)-trihydroxy-2(3),2(6)-dioxo-2(3),2(6)-dihydro[1(1),2(1):2(4),3(1)-terphenyl]-2(2)-olate; 2-hydroxy-3,6-bis(4-hydroxyphenyl)-1,4-benzoquinone-5-olate; 4,4'',5'-trihydroxy-3',6'-dioxo-3',6'-dihydro[1,1':4',1''-terphenyl]-2'-olate; ChEBI 149642; reaction: H+ + 2 p-hydroxyphenylpyruvate <=> 2 H2O + atromentin (rxn55573)
N(4)-acetylcytidine 5'-phosphate (cpd38901): formula C11H14N3O9P, charge -2; SMILES CC(=O)Nc1ccn([C@@H]2O[C@H](COP(=O)([O-])[O-])[C@@H](O)[C@H]2O)c(=O)n1; InChIKey ZVZPSHDOUJPFEV-PEBGCTIMSA-L; ChEBI 149643; reaction: ATP + 4-Acetyl-1-(beta-D-ribofuranosyl)cytosine <=> ADP + H+ + N(4)-acetylcytidine 5'-phosphate (rxn55563)
4-thiouridine 5'-phosphate (cpd38902): formula C9H11N2O8PS, charge -2; SMILES O=c1[nH]c(=S)ccn1[C@@H]1O[C@H](COP(=O)([O-])[O-])[C@@H](O)[C@H]1O; InChIKey CKTAUHRBDDXUDJ-XVFCMESISA-L; ChEBI 149644; reaction: ATP + 4-thioribothymidine <=> ADP + H+ + 4-thiouridine 5'-phosphate (rxn55576)
5-hydroxyuridine (cpd38903): formula C9H12N2O7, charge 0; SMILES O=c1[nH]c(=O)n([C@@H]2O[C@H](CO)[C@@H](O)[C@H]2O)cc1O; InChIKey QXDXBKZJFLRLCM-UAKXSSHOSA-N; synonyms 1-(beta-D-ribofuranosyl)-5-hydroxypyrimidine-2,4(1H,3H)-dione; isobarbituridine; ChEBI 149645; reaction: ATP + 5-hydroxyuridine <=> ADP + H+ + 5-hydroxyuridine 5'-phosphate (rxn55577)
5-hydroxyuridine 5'-phosphate (cpd38904): formula C9H11N2O10P, charge -2; SMILES O=c1[nH]c(=O)n([C@@H]2O[C@H](COP(=O)([O-])[O-])[C@@H](O)[C@H]2O)cc1O; InChIKey YGRIIPJUCYYPFJ-UAKXSSHOSA-L; ChEBI 149646; reaction: ATP + 5-hydroxyuridine <=> ADP + H+ + 5-hydroxyuridine 5'-phosphate (rxn55577)
2-thiocytidine 5'-phosphate (cpd38905): formula C9H12N3O7PS, charge -2; SMILES Nc1ccn([C@@H]2O[C@H](COP(=O)([O-])[O-])[C@@H](O)[C@H]2O)c(=S)n1; InChIKey BPWVHBCPZTVLLY-XVFCMESISA-L; ChEBI 149647; reaction: ATP + 2-thiocytidine <=> ADP + H+ + 2-thiocytidine 5'-phosphate (rxn55578)
5-fluorocytidine 5'-phosphate (cpd38906): formula C9H11FN3O8P, charge -2; SMILES Nc1nc(=O)n([C@@H]2O[C@H](COP(=O)([O-])[O-])[C@@H](O)[C@H]2O)cc1F; InChIKey VLZKLBLFWAHHJM-UAKXSSHOSA-L; ChEBI 149648; reaction: ATP + 5-fluorocytidine <=> ADP + H+ + 5-fluorocytidine 5'-phosphate (rxn55579)
(2E,12Z)-hexadecadienal (cpd38907): formula C16H28O, charge 0; SMILES CCC/C=C\CCCCCCCC/C=C/C=O; InChIKey LONIPGWTNKHADU-YQMRQDNGSA-N; ChEBI 149656; reaction: sphinga-4E,14Z-dienine-1-phosphate <=> Phosphoethanolamine + (2E,12Z)-hexadecadienal (rxn55572)
alpha-L-Fuc-(1->2)-beta-D-Gal-(1->4)-[alpha-L-Fuc-(1->3)]-D-Glc (cpd38908): formula C24H42O19, charge 0; SMILES C[C@@H]1O[C@@H](O[C@H]2[C@H](O[C@H]3[C@H](O[C@@H]4O[C@@H](C)[C@@H](O)[C@@H](O)[C@@H]4O)[C@@H](O)C(O)O[C@@H]3CO)O[C@H](CO)[C@H](O)[C@@H]2O)[C@@H](O)[C@H](O)[C@@H]1O; InChIKey LKOHREGGXUJGKC-NTQZDHPLSA-N; synonyms 6-deoxy-alpha-L-galactopyranosyl-(1->3)-[6-deoxy-alpha-L-galactopyranosyl-(1->2)-beta-D-galactopyranosyl-(1->4)]-D-glucopyranose; Fuc(a1-2)Gal(b1-4)[Fuc(a1-3)]Glc; LDFT; WURCS=2.0/3,4,3/[a2122h-1x_1-5][a1221m-1a_1-5][a2112h-1b_1-5]/1-2-3-2/a3-b1_a4-c1_c2-d1; alpha-L-Fucp-(1->3)-[alpha-L-Fucp-(1->2)-beta-D-Galp-(1->4)]-D-Glcp; alpha-L-fucopyranosyl-(1->3)-[alpha-L-fucopyranosyl-(1->2)-beta-D-galactopyranosyl-(1->4)]-D-glucopyranose; lactodifucotetraose; ChEBI 149659; reaction: GDP-beta-L-fucose + alpha-L-Fuc-(1->2)-beta-D-Gal-(1->4)-D-Glc <=> GDP + H+ + alpha-L-Fuc-(1->2)-beta-D-Gal-(1->4)-[alpha-L-Fuc-(1->3)]-D-Glc (rxn55584)
N-(13Z-docosenoyl)-sphinganine (cpd38909): formula C40H79NO3, charge 0; SMILES CCCCCCCC/C=C\CCCCCCCCCCCC(=O)N[C@@H](CO)[C@H](O)CCCCCCCCCCCCCCC; InChIKey AOHMXFJFQLUIJL-RDUWXOKWSA-N; synonyms Cer(d18:0/22:1(13Z)); DHCer 22:1(13Z); ChEBI 149661; reaction: Sphinganine + Docosenoyl-CoA <=> CoA + H+ + N-(13Z-docosenoyl)-sphinganine (rxn55590)
N-(13Z-docosenoyl)-4R-hydroxysphinganine (cpd38910): formula C40H79NO4, charge 0; SMILES CCCCCCCC/C=C\CCCCCCCCCCCC(=O)N[C@@H](CO)[C@H](O)[C@H](O)CCCCCCCCCCCCCC; InChIKey KBVAIKYKOQVABM-FJHZTNJWSA-N; synonyms Cer(t18:0/22:1(13Z)); N-(13Z-docosenoyl)-4R-hydroxysphingosine; PHCer 22:1(13Z); ChEBI 149662; reaction: Phytosphingosine + Docosenoyl-CoA <=> CoA + H+ + N-(13Z-docosenoyl)-4R-hydroxysphinganine (rxn55591)
a beta-D-galactosyl-(1->4)-N-acetyl-beta-D-6-sulfooxy-glucosaminyl derivative (cpd38911): formula C14H23NO14RS, charge -1; SMILES *O[C@@H]1O[C@H](COS(=O)(=O)[O-])[C@@H](O[C@@H]2O[C@H](CO)[C@H](O)[C@H](O)[C@H]2O)[C@H](O)[C@H]1NC(C)=O; ChEBI 149663; reaction: GDP-beta-L-fucose + a beta-D-galactosyl-(1->4)-N-acetyl-beta-D-6-sulfooxy-glucosaminyl derivative <=> GDP + H+ + a beta-D-galactosyl-(1->4)-[alpha-L-fucosyl-(1->3)]-N-acetyl-beta-D-6-sulfooxy-glucosaminyl derivative (rxn55588)
a beta-D-galactosyl-(1->4)-[alpha-L-fucosyl-(1->3)]-N-acetyl-beta-D-6-sulfooxy-glucosaminyl derivative (cpd38912): formula C20H33NO18RS, charge -1; SMILES *O[C@@H]1O[C@H](COS(=O)(=O)[O-])[C@@H](O[C@@H]2O[C@H](CO)[C@H](O)[C@H](O)[C@H]2O)[C@H](O[C@@H]2O[C@@H](C)[C@@H](O)[C@@H](O)[C@@H]2O)[C@H]1NC(C)=O; ChEBI 149664; reaction: GDP-beta-L-fucose + a beta-D-galactosyl-(1->4)-N-acetyl-beta-D-6-sulfooxy-glucosaminyl derivative <=> GDP + H+ + a beta-D-galactosyl-(1->4)-[alpha-L-fucosyl-(1->3)]-N-acetyl-beta-D-6-sulfooxy-glucosaminyl derivative (rxn55588)
(S)-phenylacetylcarbinol (cpd38913): formula C9H10O2, charge 0; SMILES CC(=O)[C@@H](O)c1ccccc1; InChIKey ZBFFNPODXBJBPW-SECBINFHSA-N; synonyms (+)-phenylacetylcarbinol; (1S)-1-hydroxy-1-phenylpropan-2-one; (1S)-phenylacetylcarbinol; (S)-PAC; (S)-(+)-phenylacetylcarbinol; (S)-1-hydroxy-1-phenyl-2-propanone; (S)-1-hydroxy-1-phenylpropan-2-one; MetaCyc CPD-22733; ChEBI 149670; reaction: NAD + (S)-phenylacetylcarbinol <=> NADH + H+ + Pyruvophenone (rxn55593)
(R)-phenylacetylcarbinol (cpd38914): formula C9H10O2, charge 0; SMILES CC(=O)[C@H](O)c1ccccc1; InChIKey ZBFFNPODXBJBPW-VIFPVBQESA-N; synonyms (-)-phenylacetylcarbinol; (1R)-1-hydroxy-1-phenylpropan-2-one; (1R)-phenylacetylcarbinol; (R)-PAC; (R)-(-)-phenylacetylcarbinol; (R)-1-hydroxy-1-phenyl-2-propanone; (R)-1-hydroxy-1-phenylacetone; (R)-1-hydroxy-1-phenylpropan-2-one; MetaCyc CPD-22734; ChEBI 149671; reaction: NAD + (R)-phenylacetylcarbinol <=> NADH + H+ + Pyruvophenone (rxn55595)
(1S,2R)-ephedrine (cpd38915): formula C10H16NO, charge 1; SMILES C[NH2+][C@H](C)[C@@H](O)c1ccccc1; InChIKey KWGRBVOPPLSCSI-PSASIEDQSA-O; synonyms (+)-erythro-ephedrine; (+)-ephedrine; (+)-ephedrinium; (1S,2R)-(-)-ephedrine; (1S,2R)-1-hydroxy-N-methyl-1-phenylpropan-2-aminium; (1S,2R)-ephedrinium; MetaCyc CPD-22730; ChEBI 149673; reaction: NAD + (1S,2R)-ephedrine <=> NADH + H+ + (R)-2-methylamino-1-phenylpropan-1-one (rxn55592)
(1R,2R)-pseudoephedrine (cpd38916): formula C10H16NO, charge 1; SMILES C[NH2+][C@H](C)[C@H](O)c1ccccc1; InChIKey KWGRBVOPPLSCSI-SCZZXKLOSA-O; synonyms (-)-threo-ephedrine; (1R,2R)-(-)-pseudoephedrine; MetaCyc CPD-22732; ChEBI 149674; reaction: NAD + (1R,2R)-pseudoephedrine <=> NADH + H+ + (R)-2-methylamino-1-phenylpropan-1-one (rxn55594)
O-diphospho-L-serine residue (cpd38918): formula C3H6NO8P2R2, charge -1; SMILES *[NH2+][C@@H](COP(=O)([O-])OP(=O)([O-])O)C(*)=O; ChEBI 149682
O-(S-3,6,8,9-tetrahydroxy-1-oxo-3-(2-oxopropyl)-1,2,3,4-tetrahydroanthracene-2-carboxylpantetheine-4'-phosphoryl)-L-serine residue (cpd38920): formula C32H40N3O15PR2S, charge 0; SMILES *[NH2+][C@@H](COP(=O)([O-])OCC(C)(C)[C@@H](O)C(=O)NCCC(=O)NCCSC(=O)C1C(=O)c2c(cc3cc(O)cc(O)c3c2O)CC1(O)CC(C)=O)C(*)=O; ChEBI 149685
O-(S-2,3,6,8,9-pentahydroxy-1-oxo-3-(2-oxopropyl)-1,2,3,4-tetrahydroanthracene-2-carboxylpantetheine-4'-phosphoryl)-L-serine residue (cpd38921): formula C32H40N3O16PR2S, charge 0; SMILES *[NH2+][C@@H](COP(=O)([O-])OCC(C)(C)[C@@H](O)C(=O)NCCC(=O)NCCSC(=O)C1(O)C(=O)c2c(cc3cc(O)cc(O)c3c2O)CC1(O)CC(C)=O)C(*)=O; ChEBI 149686